Pathway figure: Glycerol supports growth of the Trypanosoma brucei bloodstream forms in the absence of glucose: Analysis of metabolic adaptations on glycerol-rich conditions
Paper: Glycerol supports growth of the Trypanosoma brucei bloodstream forms in the absence of glucose: Analysis of metabolic adaptations on glycerol-rich conditions. Erika Pineda, et al. PLoS Pathog. 2018 Nov;14(11):e1007412. PMC6245841, F1

Caption: Panel A shows a schematic representation of the glucose metabolism in BSF trypanosomes grown in glucose-rich medium (CMM_Glc), while panel B shows their glycerol metabolism in the absence of glucose (CMM_Glyc/GlcNAc). The approximately 10-fold higher metabolic flux in glycolysis (down to pyruvate) compared to that of pathways leading to succinate, acetate and alanine is illustrated by a proportional arrow thickness. End products excreted from metabolism of glucose and glycerol are shown in a grey rectangle. In Panel A, the GK step involved in glycerol production from glucose mainly under anaerobiosis is represented by dotted lines. The boxed number corresponds to the enzyme under investigation (GK) and the boxed ATP highlights the enzymatic step providing most of the cellular ATP. The circled glycosomal ATP, NAD+ and NADH highlight the main enzymatic steps involved in the maintenance of the glycosomal redox and ATP/ADP balances. The pathway used to maintain the glycosomal redox balance is highlighted by blue arrows, while the same pathway also used for conversion of glycerol-derived Gly3P into DHAP is shown with black arrows in panel B. The target of the SHAM metabolic drug (alternative oxidase) is indicated and the gluconeogenesis from glycerol-derived DHAP and G3P is shown in red. Abbreviations: DHAP, dihydroxyacetone phosphate; e-, electrons; F1,6BP fructose 1,6-bisphosphate; 1,3BPG, 1,3-bisphosphoglycerate; FUM, fumarate; F6P, fructose 6-phosphate; G3P, glyceraldehyde 3-phosphate; G6P, glucose 6-phosphate; Gly3P, glycerol 3-phosphate; MAL, malate; OAA, oxaloacetate; PEP, phosphoenolpyruvate; 3PG, 3-phosphoglycerate; PYR, pyruvate; SCoA, succinyl-CoA; SHAM, salicylhydroxamic acid; SUC, succinate. Indicated enzymes are: 1, hexokinase; 2, glucose-6-phosphate isomerase; 3a, phosphofructokinase; 3b, fructose-1,6-bisphosphatase (FBPase); 4, aldolase; 5, triose-phosphate isomerase; 6, glycerol-3-phosphate dehydrogenase; 7, glycerol kinase (GK); 8, glyceraldehyde-3-phosphate dehydrogenase; 9, phosphoglycerate kinase; 10, phosphoglycerate mutase; 11, enolase; 12, phosphoenolpyruvate carboxykinase; 13, glycosomal malate dehydrogenase; 14, fumarase; 15, NADH-dependent fumarate reductase; 16, pyruvate kinase; 17, L-alanine aminotransferase; 18, pyruvate dehydrogenase complex; 19a, acetyl-CoA thioesterase; 19b, acetate:succinate CoA-transferase; 20, succinyl-CoA synthetase; 21, mitochondrial FAD-dependent glycerol-3-phosphate dehydrogenase; 22, rotenone-sensitive NADH dehydrogenase (complex I of the respiratory chain); 23, rotenone-insensitive NADH dehydrogenase; 24, ubiquinone pool; 25, alternative oxidase (TAO); 26, mitochondrial FO/F1-ATP synthase; 27, mitochondrial ADP/ATP exchanger.
